Pathway: glycerophospholipid metabolism
Organism: Idiomarina loihiensis (strain ATCC BAA-735 / DSM 15497 / L2-TR)

Class: Membrane lipid metabolism

Member: Glycerol-3-phosphate dehydrogenase [NAD(P)+], gene gpsA (IL0236), UniProt Q5QZB8, EC 1.1.1.94
  dihydroxyacetone phosphate + NADH + H(+) => sn-glycerol 3-phosphate + NAD(+) [RHEA:11092]
  dihydroxyacetone phosphate + NADPH + H(+) => sn-glycerol 3-phosphate + NADP(+) [RHEA:11096]
  Location: Cytoplasm
  Function: Catalyzes the reduction of the glycolytic intermediate dihydroxyacetone phosphate (DHAP) to sn-glycerol 3-phosphate (G3P), the key precursor for phospholipid synthesis.
  Evidence for the pathway: by sequence model
